NtrC regulon
Silicibacter pomeroyi DSS-3, RegPrecise 3

Biological process: Nitrogen assimilation
Effector: Phosphorylated NtrB, signal histidine kinase
Regulator family: Fis
Regulator locus tag: SPO2087
Regulog: NtrC - Rhodobacterales
Regulator type: Transcription factor
Regulation mode: activator (repressor)
Size: 9 genes in 3 operons
Method: comparative genomics reconstruction; positions are relative to the first gene's start codon

Regulated operons:
- glnK-amtB. Site: TGTGCAAAAAATGTGCA at -133 (score 3.9). Genes: glnK (SPO3724): Nitrogen regulatory protein P-II; amtB (SPO3723): Ammonium transporter.
- glnB-glnA. Sites: TGCACAATCCTTGTGCA at -144 (score 4.8); CGCCCAAAATTGCTGCA at -105 (score 3.9). Genes: glnB (SPO2294): Nitrogen regulatory protein P-II; glnA (SPO2295): Glutamine synthetase type I (EC 6.3.1.2).
- nifR3-ntrB-ntrC-ntrY-ntrX. Sites: CGATTAAAAATTAGGCA at -112 (score 4.7); TGCACAAGGATTAGGCA at -20 (score 4.8). Genes: nifR3 (SPO2089): Predicted oxidoreductase, FAD binding; ntrB (SPO2088): Nitrogen regulation protein NR(II) (EC 2.7.3.-); ntrC (SPO2087): Nitrogen regulation protein NR(I), Fis family; ntrY (SPO2086): Nitrogen regulation protein NtrY, sensor kinase (EC 2.7.3.-); ntrX (SPO2085): Nitrogen assimilation transcriptional regulator NtrX, Fis family.
